MNXR176745: RXN-2161.c

Reaction: (Z)-glucobrassicin (MNXM1370102) = neoglucobrassicin (MNXM732209)
Not balanced or not checked.
Compounds:
- (Z)-glucobrassicin (MNXM1370102; chebi:187898), C16H19N2O9S2, charge -1, SMILES O=S(=O)([O-])O/N=C(/CC1=CNC2=CC=CC=C12)S[C@@H]1O[C@H](CO)[C@@H](O)[C@H](O)[C@H]1O
- neoglucobrassicin (MNXM732209; metacycM:1-METHOXY-3-INDOLYLMETHYL-GLUCOSINOLATE), C17H21N2O10S2, charge -1, SMILES CON1C=C(C/C(=N/OS(=O)(=O)[O-])S[C@@H]2O[C@H](CO)[C@@H](O)[C@H](O)[C@H]2O)C2=C1C=CC=C2

The same reaction in each source database:
- ModelSEED rxn23774 (RXN-2161.c): Glucobrassicin = Neoglucobrassicin
